Wnt5b (MGI:MGI:98959)
Organism: Mus musculus
Type: Gene Ontology causal activity model

Annotated activities:
- Wnt5b acts causally upstream of or within positive regulation of fat cell differentiation [PMID 15796911]
- Wnt5b acts causally upstream of or within animal organ morphogenesis [PMID 9889131]
- Wnt5b acts causally upstream of or within signal transduction [PMID 9889131]
- Wnt5b acts causally upstream of or within negative regulation of canonical Wnt signaling pathway [PMID 15796911]
- Wnt5b acts causally upstream of or within cell-cell signaling [PMID 9889131]
- Wnt5b has protein binding [PMID 10866835]
- Wnt5b has signaling receptor binding [PMID 9889131]
Other statements:
- Wnt5b (located in extracellular matrix) [PMID 8167409]